EC 2.5.1.27: adenylate dimethylallyltransferase (AMP-dependent)

Other names: adenylate isopentenyltransferase; cytokinin synthase; isopentenyltransferase
Class: Transferases (EC 2.-.-.-) > Transferring alkyl or aryl groups, other than methyl groups (EC 2.5.-.-) > Transferring alkyl or aryl groups, other than methyl groups (EC 2.5.1.-)
Reaction catalysed:
- dimethylallyl diphosphate + AMP = N(6)-(dimethylallyl)adenosine 5'-phosphate + diphosphate
Rhea reactions: dimethylallyl diphosphate + AMP = N(6)-(dimethylallyl)adenosine 5'-phosphate + diphosphate (RHEA:15285)
Comments:
- Involved in the biosynthesis of cytokinins in plants.
- Some isoforms from the plant Arabidopsis thaliana are specific for AMP while others also have the activity of EC 2.5.1.112.
Cofactors recorded on its proteins: Mg(2+) (1)
Pathways recorded on its proteins:
- Secondary metabolite biosynthesis (1)

Swiss-Prot proteins (18 in 16 organisms):
- Agrobacterium fabrum (strain C58 / ATCC 33970) (Agrobacterium tumefaciens (strain C58)): tzs (P58758), izt (P0A3L5)
- Agrobacterium tumefaciens: ipt (P15653)
- Agrobacterium tumefaciens (strain Ach5): izt (P03869)
- Agrobacterium tumefaciens (strain T37): tzs (P06524), izt (P0A3L6)
- Arabidopsis thaliana (Mouse-ear cress): IPT1 (Q94ID3)
- Dictyostelium discoideum (Social amoeba): iptA (Q86K86)
- Fusarium pseudograminearum (strain CS3096) (Wheat and barley crown-rot fungus): FCK1 (K3VH30)
- Gillisella ampelina (strain ATCC BAA-846 / DSM 112012 / S4) (Agrobacterium vitis): ipt (Q04590)
- Gillisella vitis (Agrobacterium vitis): ipt (P25018)
- Humulus lupulus (European hop): AIPT (Q5GHF7)
- Pantoea agglomerans pv. gypsophilae (Erwinia herbicola): ipt (Q47851)
- Pseudomonas savastanoi (Pseudomonas syringae pv. savastanoi): ptz (P06619)
- Ralstonia nicotianae (strain ATCC BAA-1114 / GMI1000) (Ralstonia solanacearum): tzs (P58592)
- Ralstonia solanacearum (Pseudomonas solanacearum): tzs (P14333)
- Rhizobium rhizogenes (Agrobacterium rhizogenes): tzs (P14011)
- Rhodococcoides fascians (Rhodococcus fascians): fas4 (P46376)
